Reaction: 1-[18-hydroxyoeoyl]-2-[18-hydroxy-linoleoyl]-sn-glycerol (MNXM147666) + phosphate (MNXM9) = 1-[18-hydroxyoeoyl]-2-[18-hydroxy-lioleoyl]-sn-glycerol 3-phosphate (MNXM147667) + H2O (WATER)
Mass and charge balanced.
Compounds:
- 1-[18-hydroxyoeoyl]-2-[18-hydroxy-linoleoyl]-sn-glycerol (MNXM147666; metacycM:CPD-17375), C39H70O7, charge 0, SMILES O=C(CCCCCCC/C=C\CCCCCCCCO)OC[C@H](CO)OC(=O)CCCCCCC/C=C\C/C=C\CCCCCO
- phosphate (MNXM9; chebi:43474), HO4P, charge -2, SMILES [H]OP(=O)([O-])[O-]
- 1-[18-hydroxyoeoyl]-2-[18-hydroxy-lioleoyl]-sn-glycerol 3-phosphate (MNXM147667; metacycM:CPD-17373), C39H69O10P, charge -2, SMILES O=C(CCCCCCC/C=C\CCCCCCCCO)OC[C@H](COP(=O)([O-])[O-])OC(=O)CCCCCCC/C=C\C/C=C\CCCCCO
- H2O (WATER; mnx:WATER), H2O, charge 0, SMILES [H]O[H]

The same reaction in each source database:
- MetaCyc: 1-[18-hydroxyoeoyl]-2-[18-hydroxy-lioleoyl]-sn-glycerol 3-phosphate + H2O => 1-[18-hydroxyoeoyl]-2-[18-hydroxy-linoleoyl]-sn-glycerol + phosphate
- ModelSEED: H2O + 1-[18-hydroxyoeoyl]-2-[18-hydroxy-lioleoyl]-sn-glycerol 3-phosphate = Phosphate + 1-[18-hydroxyoeoyl]-2-[18-hydroxy-linoleoyl]-sn-glycerol

Names: phosphatidate phosphatase
EC numbers: 3.1.3.4 (phosphatidate phosphatase)
Source identifiers: MetaCyc RXN-16121, ModelSEED rxn43836
MetaNetX MNXR119867
